Ferrienterobactin receptor (fepA, b0584, UniProt P05825); also called Enterobactin outer-membrane receptor

Organism: Escherichia coli K-12 MG1655
Location: Cell outer membrane; Multi-pass membrane protein
General function: Involved in receptor activity
Specific function: This protein is involved in the initial step of iron uptake by binding ferrienterobactin (Fe-ENT), an iron chelatin siderophore that allows E.coli to extract iron from the environment. FepA also acts as a receptor for colicins B and D

Pathways
Biosynthesis of siderophore group nonribosomal peptides (PW000760); Biosynthesis of siderophore group nonribosomal peptides (ec01053)

Metabolites
Ferric enterobactin; Hydrogen ion

Gene Ontology
Component: cell part; membrane
Function: binding; cation binding; cation transmembrane transporter activity; di-, tri-valent inorganic cation transmembrane transporter activity; inorganic cation transmembrane transporter activity; ion binding; ion transmembrane transporter activity; iron ion binding; iron ion transmembrane transporter activity; metal ion binding; molecular transducer activity; receptor activity; siderophore-iron transmembrane transporter activity; signal transducer activity; substrate-specific transmembrane transporter activity; transition metal ion binding; transmembrane transporter activity; transporter activity
Process: establishment of localization; siderophore transport; transport

References
PMID 2201687, PMID 2526281, PMID 9278503, PMID 9886293, PMID 16738553, PMID 3015941, PMID 8905232, PMID 2974033